EC 1.14.13.200: tetracenomycin A2 monooxygenase-dioxygenase (BRENDA)
Synonyms: ElmG, Tcm A2 oxygenase, Tcm B2 oxygenase, TcmG, tetracenomycin A2 oxygenase
KEGG pathways: Biosynthesis of secondary metabolites; Biosynthesis of type II polyketide products
MetaCyc pathways: elloramycin biosynthesis; tetracenomycin C biosynthesis
BRENDA pathways: elloramycin biosynthesis

Shen, B.; Hutchinson, C.R. Triple hydroxylation of tetracenomycin A2 to tetracenomycin C in Streptomyces glaucescens. Overexpression of the tcmG gene in Streptomyces lividans and characterization of the tetracenomycin A2 oxygenase (1994), J. Biol. Chem., 269, 30726-30733.
Organisms: Streptomyces glaucescens
Protein: tcmG (Q7M0K6)
Natural substrates and products: tetracenomycin A2 + 2 O2 + 2 NAD(P)H + 2 H+ -> tetracenomycin C + 2 NAD(P)+ + H2O (biosynthesis tetracenomycin C, a polyketide antitumor antibiotic)
Substrates and products: tetracenomycin A2 + 2 O2 + 2 NADH + 2 H+ -> tetracenomycin C + 2 NAD+ + H2O (tetracenomycin A2 i.e. methyl 10,12-dihydroxy-3,8-dimethoxy-1-methyl-6,11-dioxo-6,11-dihydrotetracene-2-carboxylate. The enzyme prefers NADPH over NADH as an electron donor; product: tetracenomycin C = methyl (6aR,7S,10aR)-6a,7,10a,12-tetrahydroxy-3,8-dimethoxy-1-methyl-6,10,11-trioxo-6,6a,7,10,10a,11-hexahydrotetracene-2-carboxylate); tetracenomycin A2 + 2 O2 + 2 NADPH + 2 H+ -> tetracenomycin C + 2 NADP+ + H2O (tetracenomycin A2 i.e. methyl 10,12-dihydroxy-3,8-dimethoxy-1-methyl-6,11-dioxo-6,11-dihydrotetracene-2-carboxylate. The enzyme prefers NADPH over NADH as an electron donor; product: tetracenomycin C = methyl (6aR,7S,10aR)-6a,7,10a,12-tetrahydroxy-3,8-dimethoxy-1-methyl-6,10,11-trioxo-6,6a,7,10,10a,11-hexahydrotetracene-2-carboxylate)
Cofactors: FAD (contains 1 mol of non-covalently bound FAD. The apoenzyme can be partially reconstituted in vitro by addition of FAD)
KM: 0.0018 mM for tetracenomycin A2 (pH 9.0, 25°C); 0.082 mM for NADH (pH 9.0, 25°C); 0.26 mM for NADPH (pH 9.0, 25°C)
Specific activity: 0.00429 µmol/min/mg (pH 9.0, 25°C)
Subunits: monomer (1 * 60000, SDS-PAGE)
Molecular weight: 60000 Da (1 * 60000, SDS-PAGE); 61000 Da (gel filtration)
pH optimum: 9-9.5 (in 50 mM Tris-HC1 or 50 nm ethanolamine-HCl buffer)
pH range: 7.5-10 (pH 7.5: about 45% of maximal activity, pH 10: about 25% of maximal activity)
Cloning: overexpression in Streptomyces lividans
Names used: ElmG; Tcm A2 oxygenase; TcmG

Beynon, J.; Rafanan, E.R.; Shen, B.; Fisher, A.J. Crystallization and preliminary X-ray analysis of tetracenomycin A2 oxygenase: a flavoprotein hydroxylase involved in polyketide biosynthesis (2000), Acta Crystallogr. Sect. D, 56, 1647-1651.
Organisms: Streptomyces glaucescens
Protein: tcmG (P39888)
Crystal structure: protein crystallizes in two different space groups, both with six monomers per asymmetric unit, resulting in large unit-cell parameters. Data from both the hexagonal and tetragonal crystal forms to 4.5 and 4.2 A resolution, respectively
Names used: tetracenomycin A2 oxygenase

Decker, H.; Motamedi, H.; Hutchinson, C.R. Nucleotide sequences and heterologous expression of tcmG and tcmP, biosynthetic genes for tetracenomycin C in Streptomyces glaucescens (1993), J. Bacteriol., 175, 3876-3886.
Organisms: Streptomyces glaucescens
Protein: tcmG (P39888)
Substrates and products: tetracenomycin A2 + 2 O2 + 2 NAD(P)H + 2 H+ -> tetracenomycin C + 2 NAD(P)+ + H2O (product: enzyme is responsible for the hydroxylation of tetracenomycin A2 at positions C-4, C-4a, and C-12a to give tetracenomycin C)
Function: physiological function (enzyme is responsible for the hydroxylation of tetracenomycin A2 at positions C-4, C-4a, and C-12a to give tetracenomycin C, i.e. the final step in tetracenomycin C biosynthesis)
pH optimum: 7.5 (assay at)
Temperature optimum: 30 °C (assay at)
Cloning: expression in Streptomyces lividans

Rafanan, E.R.; Le, L.; Zhao, L.; Decker, H.; Shen, B. Cloning, sequencing, and heterologous expression of the elmGHIJ genes involved in the biosynthesis of the polyketide antibiotic elloramycin from Streptomyces olivaceus Tue2353 (2001), J. Nat. Prod., 64, 444-449.
Organisms: Streptomyces olivaceus, Streptomyces olivaceus Tue2353
Protein: elmG (Q9L4Y1) [Streptomyces olivaceus, Streptomyces olivaceus Tue2353]
Natural substrates and products: tetracenomycin B2 + 2 O2 + 2 NAD(P)H + 2 H+ -> 8-demethyl tetracenomycin C + 2 NAD(P)+ + H2O (natural reaction in Streptomyces olivaceus) [Streptomyces olivaceus, Streptomyces olivaceus Tue2353]
Substrates and products: tetracenomycin A2 + 2 O2 + 2 NAD(P)H + 2 H+ -> tetracenomycin C + 2 NAD(P)+ + H2O (product: quantitative conversion) [Streptomyces olivaceus, Streptomyces olivaceus Tue2353]
Subunits: x * 58085, clalculated, x * 58000, SDS-PAGE [Streptomyces olivaceus]
Molecular weight: 58000 Da (x * 58085, clalculated, x * 58000, SDS-PAGE) [Streptomyces olivaceus]; 58085 Da (x * 58085, clalculated, x * 58000, SDS-PAGE) [Streptomyces olivaceus]
pI: 6 (calculated) [Streptomyces olivaceus]
Cloning: expression in Escherichia coli and Streptomyces lividans [Streptomyces olivaceus]
Names used: ElmG [Streptomyces olivaceus]; Tcm B2 oxygenase [Streptomyces olivaceus]

Rafanan, E.R.; Hutchinson, C.R.; Shen, B. Triple hydroxylation of tetracenomycin A2 to tetracenomycin C involving two molecules of O2 and one molecule of H2O (2000), Org. Lett., 2, 3225-3227.
Organisms: Streptomyces glaucescens, Streptomyces olivaceus, Streptomyces olivaceus Tue2353
Protein: elmG (Q9L4Y1) [Streptomyces olivaceus, Streptomyces olivaceus Tue2353]
Reaction and mechanism: tetracenomycin A2 + 2 O2 + 2 NAD(P)H + 2 H+ = tetracenomycin C + 2 NAD(P)+ + H2O (reaction proceeds via a monooxygenase-dioxygenase mechanism, deriving the 4- and 12a-OH groups of tetracenomycin C from two molecules of O2 and the 4a-OH group of etracenomycin C from a molecule of H2O) [Streptomyces glaucescens, Streptomyces olivaceus]
Cloning: expression in Streptomyces lividans 1326 [Streptomyces glaucescens, Streptomyces olivaceus]